Pathway figure: Melatonin mitigates cadmium-induced oxidative damage and modulates polysaccharide biosynthesis in Bletilla striata
Paper: Melatonin mitigates cadmium-induced oxidative damage and modulates polysaccharide biosynthesis in Bletilla striata. Deqiong Niu, et al. Front Plant Sci. 2025 Nov 26;16(NA). PMC12689973, F6
Possible Homo sapiens genes, matched automatically to the figure's text: GTS, FRK, MPI

Caption: BSP biosynthesis pathway
